Organism: Acinetobacter calcoaceticus

Member: Aldose 1-epimerase, gene mro, UniProt P05149, EC 5.1.3.3
  alpha-D-glucose = beta-D-glucose [RHEA:10264] PMID:3531172
  Location: Periplasm

Pathway: hexose metabolism (carbohydrate metabolism) in Acinetobacter calcoaceticus.
